Protein: Bmp4 (bone morphogenetic protein 4)
Organism: Mus musculus
Source: PhosphoSitePlus regulatory sites
Protein type: Secreted; Secreted, signal peptide
UniProt: P21275

Modified sites with a known effect (1):
- S91 phosphorylation: RDLYRLQsGEEEEEE | domain TGFb_propeptide | function: protein stabilization | process: carcinogenesis, induced; cell differentiation, induced; transcription, induced | note: prevent lysosomal degradation of the protein BMP4 | PMID 34433585
